Reaction: Lipopolysaccharide core Pputida + Undecaprenyl diphospho 2 acetamido 2 deoxy D quinovose = Lipopolysacharide LPS from P putida KT2440 + undecaprenyl diphosphate
Not balanced or not checked.

The same reaction in each source database:
- BiGG: H+ + Undecaprenyl diphosphate + Lipopolysacharide  LPS  from P putida KT2440 = Lipopolysaccharide core  Pputida + Undecaprenyl diphospho 2 acetamido 2 deoxy D quinovose

Names: Pseudomonas LPS O antigen ligase periplasm

Source identifiers: BiGG PLPSLpp
MetaNetX MNXR162271
